ppp1cb (ZFIN:ZDB-GENE-030616-609)
Organism: Danio rerio
Type: Gene Ontology causal activity model

Annotated activities:
- ppp1cb acts causally upstream of or within liver development [mutant phenotype: PMID 18776143]
- ppp1cb acts causally upstream of or within convergent extension involved in axis elongation [mutant phenotype: PMID 24040418]
- ppp1cb has protein heterodimerization activity; input ppp1r12a [physical interaction: PMID 24040418]